Organism: Homo sapiens
Source: UniProt tissue, tissue

Members (3):
BPIFA1, DNAAF5, HEY1

Category: Nasal epithelium